Drug: Pivmecillinam hydrochloride (JP18)
KEGG drug D01499
Also called: Melysin (TN); Pivya (TN)

## Properties
  Formula: C21H33N3O5S. HCl
  Exact mass: 475.1908
  Mol weight: 476.03

## Efficacy
  Antibacterial, Cell wall biosynthesis inhibitor

## Diseases
  Uncomplicated urinary tract infection

## Targets
  penicillin binding protein

## Pathways of the targets
  Peptidoglycan biosynthesis (ko00550)

## Interactions
  Drug interaction

## Class
  Antibacterial
  DG01710  beta-Lactam antibiotic
  DG01713  Penicillin skeleton group
  DG01480  Penicillin
  DG01780  Extended spectrum penicillin

## Classification
  Anatomical Therapeutic Chemical (ATC) classification > J ANTIINFECTIVES FOR SYSTEMIC USE > J01 ANTIBACTERIALS FOR SYSTEMIC USE > J01C BETA-LACTAM ANTIBACTERIALS, PENICILLINS > J01CA Penicillins with extended spectrum > J01CA08 Pivmecillinam
  USP drug classification > Antibacterials > Beta-lactam, Penicillins > Pivmecillinam
  Drug groups > Antibacterial > DG01710  beta-Lactam antibiotic > DG01713  Penicillin skeleton group > DG01480  Penicillin > DG00523  Pivmecillinam
  Drug groups > Antibacterial > DG01780  Extended spectrum penicillin > DG00523  Pivmecillinam
  Antimicrobials > Antibacterials > Cell wall biosynthesis inhibitor, beta-lactam > Extended spectrum penicillin
  Drugs listed in the Japanese Pharmacopoeia > Chemicals

## Comment
  Active form of prodrug: Mecillinam
  ATC code: J01CA08
  Chemical structure group: DG00523

## Cross-references
  CAS: 32887-03-9
  PubChem: 7848562
  LigandBox: D01499
  NIKKAJI: J321.631D
